# (4aS,10bR)-Noroxomaritidine
KEGG compound C21405

Reactions
  4'-O-Methylnorbelladine + [Reduced NADPH---hemoprotein reductase] + Oxygen <=> (4aS,10bR)-Noroxomaritidine + [Oxidized NADPH---hemoprotein reductase] + 2 H2O (R11482, EC 1.14.19.50)
  (4aS,10bR)-Noroxomaritidine <=> Maritinamine (R11758)
  (4aS,10bR)-Noroxomaritidine <=> (-)-8-Demethylmaritidine (R11759)

Pathways
  Isoquinoline alkaloid biosynthesis (map00950)
